ARHGEF4
Organism: Homo sapiens
Identifier: Q9NR80
Protein name: Rho guanine nucleotide exchange factor 4

Regulation collected from pathway and interaction resources:
- APC (Adenomatous polyposis coli protein) activates ARHGEF4 [DIP, HINT, HPRD, IntAct, Lit-BM-17, Wang; PMID 22000517, 10947987, 15572129, 21788986, 33961781, 17145773]
- SRC (Proto-oncogene tyrosine-protein kinase Src) activates ARHGEF4 [PhosphoSite, SIGNOR, iPTMnet; PMID 18653540]
- Signalling regulators without a cited paper, each activates ARHGEF4: APC2 [Wang]
- Phosphorylation at Tyr94 by SRC [PhosphoSite]
- Phosphorylation at Tyr165 by SRC [PhosphoSite, SIGNOR; PMID 18653540]
- Binding partners, no direction known: ARHGEF4 [HINT, NetPath; PMID 21788986, 16914735]; HLA-B [SPIKE; PMID 20936779]

Intercellular roles and location: intracellular
NetPath pathways: Epidermal growth factor receptor (EGFR); Wnt